# Eslicarbazepine Acetate Action Pathway (SMP0126272)

Organism: Homo sapiens
Category: Metabolite Pathway / Drug Action

## Summary
Eslicarbazepine acetate is an anticonvulsant agent used as an adjunct to treat partial-onset seizures in patients with inadequate clinical response to conventional antiepileptic therapy. It can be found under the brand names Aptiom and Zebinix. Eslicarbazepine acetate (ESL) is an anticonvulsant medication approved for use in Europe, the United States and Canada as an adjunctive therapy for partial-onset seizures that are not adequately controlled with conventional therapy. Eslicarbazepine acetate is a prodrug that is rapidly converted to eslicarbazepine, the primary active metabolite in the body. Eslicarbazepine's mechanism of action is not well understood, but it is known that it does exert anticonvulsant activity by inhibiting repeated neuronal firing and stabilizing the inactivated state of voltage-gated sodium channels, thus preventing their return to the activated state during which seizure activity can occur. Eslicarbazepine acetate is converted to the active metabolite eslicarbazepine which carries out its anticonvulsant activity. The exact mechanism of action is unknown, but it is thought to involve the inhibition of voltage-gated sodium channels. In in vitro electrophysiological studies, eslicarbazepine was shown to inhibit repeated neuronal firing by stabilizing the inactivated state of voltage-gated sodium channels and preventing their return to the activated state. In vitro studies also showed eslicarbazepine inhibiting T-type calcium channels, which likely also has a role in anticonvulsant activity. Some side effects of using eslicarbazepine acetate may include dizziness, nausea, headache, and aphasia.

## Proteins
Glutamate receptor 1 (GRIA1, P42261); Glutamate receptor 2 (GRIA2, P42262); Glutamate [NMDA] receptor subunit epsilon-1 (GRIN2A, Q12879); Glutamate [NMDA] receptor subunit zeta-1 (GRIN1, Q05586); Glutamate [NMDA] receptor subunit epsilon-3 (GRIN2C, Q14957); Glutamate [NMDA] receptor subunit epsilon-2 (GRIN2B, Q13224); Glutamate [NMDA] receptor subunit epsilon-4 (GRIN2D, O15399); Glutamate [NMDA] receptor subunit 3A (GRIN3A, Q8TCU5); Glutamate [NMDA] receptor subunit 3B (GRIN3B, O60391); Multidrug resistance-associated protein 4 (ABCC4, O15439); Solute carrier family 22 member 11 (SLC22A11, Q9NSA0); Potassium voltage-gated channel subfamily D member 2 (KCND2, Q9NZV8); Kv channel-interacting protein 2 (KCNIP2, Q9NS61); Voltage-dependent P/Q-type calcium channel subunit alpha-1A (CACNA1A, O00555); Voltage-dependent L-type calcium channel subunit beta-1 (CACNB1, Q02641); Voltage-dependent calcium channel subunit alpha-2/delta-2 (CACNA2D2, Q9NY47); Voltage-dependent T-type calcium channel subunit alpha-1H (CACNA1H, O95180); Voltage-dependent T-type calcium channel subunit alpha-1G (CACNA1G, O43497); Cytochrome P450 3A4 (CYP3A4, P08684)

## Genes in the diagram
P2RX4

## Compounds and other labels in the diagram
Calcium; Inhibition; Potassium; Sodium

## References
PMID 29126136, PMID 17199020, PMID 15208697, PMID 11181494, PMID 3460094, PMID 3267210, PMID 18300232, PMID 9661885, PMID 12105214, PMID 10660625, PMID 14702039, PMID 16554811